Prss59 (MGI:MGI:1920731)
Organism: Mus musculus
Type: Gene Ontology causal activity model

Other statements:
- Prss59 (located in Golgi apparatus (part of testis)) [direct assay: PMID 17662146]